# hsa-miR-649

Organism: Homo sapiens
Source: DIANA-TarBase

Experimentally supported targets (38):
ANP32B, AP2B1, C14orf119, CAND1, CNIH1, CREB3L2, DDR2, DSP, DST, ECD, EEF2, FGF2, HNRNPH3, HYOU1, KCTD20, MAP1B, MGST1, NCOR1, NSD1, PRMT2IP, PRNP, RAB28, RBBP6, SGK1, SOD2,
SSR3, TENT5A, TIMP2, TNPO1, TRIP12, TTC21B, TTC3, TUBA1C, UBE2D3, UBE2G1, ZMYND8, ZNF410, ZNF689
